Reaction: 4-formylbenzenesulfonate:NAD+ oxidoreductase
KEGG reaction R05272

## Equation
4-Sulfobenzaldehyde + NAD+ + H2O <=> 4-Sulfobenzoate + NADH + H+

## Compounds
- H2O (C00001, H2O)
- NAD+ (C00003, C21H28N7O14P2)
- NADH (C00004, C21H29N7O14P2)
- H+ (C00080, H)
- 4-Sulfobenzoate (C02236, C7H6O5S)
- 4-Sulfobenzaldehyde (C06679, C7H6O4S)

## Substrate-product pairs
- NAD+ / NADH (RC00001)
- 4-Sulfobenzoate / 4-Sulfobenzaldehyde (RC00075)

## Pathways
- Toluene degradation (map00623)
- Microbial metabolism in diverse environments (map01120)
- Degradation of aromatic compounds (map01220)

## Enzymes
- 4-formylbenzenesulfonate dehydrogenase (EC 1.2.1.62)

## Orthologs
- 4-formylbenzenesulfonate dehydrogenase (tsaC1, K19630)

## Cross-references
- RHEA: 18836
